Organism: Gossypium hirsutum
Source: GreenCells (part 3 of 3)
Tissue: ovule

Markers from single-cell data (mRNA), continued:
- evm.TU.Gh_A07G0973
- evm.TU.Gh_D05G0648
- evm.TU.Gh_D13G0288
- evm.TU.Gh_D11G0269
- evm.TU.Gh_D07G1089
- evm.TU.Gh_A03G1481
- evm.TU.Gh_A07G0609
- evm.TU.Gh_A08G0068
- evm.TU.Gh_A06G1276
- evm.TU.Gh_A10G2134
- evm.TU.Gh_D08G0088
- evm.TU.Gh_A05G2457
- evm.TU.Gh_D12G0445
- evm.TU.Gh_D11G3351
- evm.TU.Gh_A11G2960
- evm.TU.Gh_A08G0349
- evm.TU.Gh_A07G0773
- evm.TU.Gh_A13G0138
- evm.TU.Gh_D02G0188
- evm.TU.Gh_A02G0617
- evm.TU.Gh_D10G1726
- evm.TU.Gh_D09G1455
- evm.TU.Gh_A11G1287
- evm.TU.Gh_A12G0077
- evm.TU.Gh_D13G0160
- evm.TU.Gh_D02G2018
- evm.TU.Gh_D12G2111
- evm.TU.Gh_D10G0624
- evm.TU.Gh_D05G1637
- evm.TU.Gh_A13G1619
- evm.TU.Gh_A10G0579
- evm.TU.Gh_A08G0151
- evm.TU.Gh_D06G1121
- evm.TU.Gh_A12G0969
- evm.TU.Gh_D12G1081
- evm.TU.Gh_D11G0108
- evm.TU.Gh_D09G1773
- evm.TU.Gh_A11G0650
- evm.TU.Gh_D05G1126
- evm.TU.Gh_D11G0923
- evm.TU.Gh_A09G1587
- evm.TU.Gh_A01G0956
- evm.TU.Gh_A02G0955
- evm.TU.Gh_A02G0703
- evm.TU.Gh_A11G2733
- evm.TU.Gh_D05G2734
- evm.TU.Gh_D11G1963
- evm.TU.Gh_A11G0549
- evm.TU.Gh_A05G1915
- evm.TU.Gh_A12G1684
- evm.TU.Gh_D12G2347
- evm.TU.Gh_D11G2663
- evm.TU.Gh_D05G0622
- evm.TU.Gh_A02G1463
- evm.TU.Gh_A02G1410
- evm.TU.Gh_A06G1910
- evm.TU.Gh_D06G0810
- evm.TU.Gh_D12G0679
- evm.TU.Gh_D08G2507
- evm.TU.Gh_D04G0542
- evm.TU.Gh_D05G0930
- evm.TU.Gh_A05G3098
- evm.TU.Gh_A11G0696
- evm.TU.Gh_A13G1875
- evm.TU.Gh_D10G0217
- evm.TU.Gh_D03G0248
- evm.TU.Gh_A01G1923
- evm.TU.Gh_A12G2033
- evm.TU.Gh_D11G1205
- evm.TU.Gh_A07G0670
- evm.TU.Gh_D10G2041
- evm.TU.Gh_A13G0076
- evm.TU.Gh_A11G2982
- evm.TU.Gh_A03G0341
- evm.TU.Gh_D08G0969
- evm.TU.Gh_D04G0424
- evm.TU.Gh_D06G1861
- evm.TU.Gh_D08G1310
- evm.TU.Gh_D13G1363
- evm.TU.Gh_D01G0551
- evm.TU.Gh_D09G1497
- evm.TU.Gh_A11G0132
- evm.TU.Gh_A08G1024
- evm.TU.Gh_A13G1206
- evm.TU.Gh_A05G1264
- evm.TU.Gh_D07G2246
- evm.TU.Gh_A13G0790
- evm.TU.Gh_A01G1835
- evm.TU.Gh_A05G1586
- evm.TU.Gh_A05G2960
- evm.TU.Gh_A09G2423
- evm.TU.Gh_A10G1975
- evm.TU.Gh_A12G1371
- evm.TU.Gh_D01G2172
- evm.TU.Gh_Sca004734G03
- evm.TU.Gh_D12G2273
- evm.TU.Gh_A13G2054
- evm.TU.Gh_A02G1651
- evm.TU.Gh_A09G2114
- evm.TU.Gh_A12G1541
- evm.TU.Gh_A05G1068
- evm.TU.Gh_D05G2148
- evm.TU.Gh_A03G1218
- evm.TU.Gh_A07G0873
- evm.TU.Gh_D06G1138
- evm.TU.Gh_D10G0134
- evm.TU.Gh_A09G1293
- evm.TU.Gh_D04G1232
- evm.TU.Gh_D11G2446
- evm.TU.Gh_D11G0239
- evm.TU.Gh_D08G1301
- evm.TU.Gh_D11G2467
- evm.TU.Gh_A02G0047
- evm.TU.Gh_D10G0846
- evm.TU.Gh_A07G1286
- evm.TU.Gh_D09G1159
- evm.TU.Gh_D02G1295
- evm.TU.Gh_A11G0673
- evm.TU.Gh_D05G1217
- evm.TU.Gh_D07G0921
- evm.TU.Gh_D06G2204
- evm.TU.Gh_A10G1921
- evm.TU.Gh_A08G1500
- evm.TU.Gh_A11G1231
- evm.TU.Gh_A09G0410
- evm.TU.Gh_A05G0056
- evm.TU.Gh_D09G1743
- evm.TU.Gh_A10G1753
- evm.TU.Gh_D05G0511
- evm.TU.Gh_A01G2064
- evm.TU.Gh_D03G0277
- evm.TU.Gh_D13G0852
- evm.TU.Gh_A12G1110
- evm.TU.Gh_D10G1215
- evm.TU.Gh_A13G0354
- evm.TU.Gh_A12G2292
- evm.TU.Gh_A06G1378
- evm.TU.Gh_D05G0543
- evm.TU.Gh_D04G0749
- evm.TU.Gh_D06G0352
- evm.TU.Gh_D04G0205
- evm.TU.Gh_D05G2163
- evm.TU.Gh_A05G0262
- evm.TU.Gh_A10G0099
- evm.TU.Gh_A08G1503
- evm.TU.Gh_D08G2651
- evm.TU.Gh_D02G1367
- evm.TU.Gh_Sca006294G01
- evm.TU.Gh_A04G1405
- evm.TU.Gh_A10G1562
- evm.TU.Gh_A13G0728
- evm.TU.Gh_A05G3087
- evm.TU.Gh_A11G0558
- evm.TU.Gh_A06G0333
- evm.TU.Gh_D05G1302
- evm.TU.Gh_A02G1637
- evm.TU.Gh_D07G0942
- evm.TU.Gh_A03G2115
- evm.TU.Gh_A05G1665
- evm.TU.Gh_A09G1112
- evm.TU.Gh_A05G3974
- evm.TU.Gh_D13G1489
- evm.TU.Gh_A13G0464
- evm.TU.Gh_A12G2237
- evm.TU.Gh_A09G2002
- evm.TU.Gh_D03G1372
- evm.TU.Gh_A06G0011
- evm.TU.Gh_A08G1906
- evm.TU.Gh_D09G2320
- evm.TU.Gh_D08G1798
- evm.TU.Gh_D11G2404
- evm.TU.Gh_A07G2026
- evm.TU.Gh_A11G0116
- evm.TU.Gh_D03G0450
- evm.TU.Gh_A10G0541
- evm.TU.Gh_A05G1131
- evm.TU.Gh_D10G0847
- evm.TU.Gh_D11G1118
- evm.TU.Gh_D10G0582
- evm.TU.Gh_A13G1950
- evm.TU.Gh_D06G0417
- evm.TU.Gh_D08G0132
- evm.TU.Gh_D08G2171
- evm.TU.Gh_A04G0750
- evm.TU.Gh_A03G0235
- evm.TU.Gh_D12G2425
- evm.TU.Gh_A06G0250
- evm.TU.Gh_A10G1193
- evm.TU.Gh_A08G2192
- evm.TU.Gh_D09G2203
- evm.TU.Gh_A05G1913
- evm.TU.Gh_A04G0689
- evm.TU.Gh_D03G0071
- evm.TU.Gh_A12G0166
- evm.TU.Gh_D12G2173
- evm.TU.Gh_D05G1342
- evm.TU.Gh_A06G0827
- evm.TU.Gh_A10G0710
- evm.TU.Gh_A04G0238
- evm.TU.Gh_D05G1388
- evm.TU.Gh_A12G0488
- evm.TU.Gh_A08G1817
- evm.TU.Gh_D13G0643
- evm.TU.Gh_D09G1587
- evm.TU.Gh_A02G0468
- evm.TU.Gh_D09G0300
- evm.TU.Gh_A11G2420
- evm.TU.Gh_A11G3073
- evm.TU.Gh_D11G1147
- evm.TU.Gh_D01G0873
- evm.TU.Gh_A09G0679
- evm.TU.Gh_A12G1930
- evm.TU.Gh_D09G1736
- evm.TU.Gh_D08G0449
- evm.TU.Gh_D03G0900
- evm.TU.Gh_A12G1705
- evm.TU.Gh_D09G0792
- evm.TU.Gh_D09G2052
- evm.TU.Gh_A05G1612
- evm.TU.Gh_D05G1552
- evm.TU.Gh_D11G3301
- evm.TU.Gh_D08G2272
- evm.TU.Gh_D10G0811
- evm.TU.Gh_D08G1157
- evm.TU.Gh_A03G1527
- evm.TU.Gh_A11G0735
- evm.TU.Gh_D09G1116
- evm.TU.Gh_D05G0663
- evm.TU.Gh_A12G2432
- evm.TU.Gh_D05G2607
- evm.TU.Gh_D08G1885
- evm.TU.Gh_D10G2256
- evm.TU.Gh_A04G1167
- evm.TU.Gh_D09G0991
- evm.TU.Gh_A10G0196
- evm.TU.Gh_A07G2312
- evm.TU.Gh_D01G1903
- evm.TU.Gh_A08G2558
- evm.TU.Gh_D13G1979
- evm.TU.Gh_D08G0989
- evm.TU.Gh_A01G0257
- evm.TU.Gh_Sca005596G01
- evm.TU.Gh_D06G1651
- evm.TU.Gh_A03G1789
- evm.TU.Gh_A05G2794
- evm.TU.Gh_A11G1633
- evm.TU.Gh_A03G0946
- evm.TU.Gh_A08G2078
- evm.TU.Gh_D02G1473
- evm.TU.Gh_A05G1472
- evm.TU.Gh_D08G1170
- evm.TU.Gh_D02G1653
- evm.TU.Gh_A03G0168
- evm.TU.Gh_D10G1777
- evm.TU.Gh_D01G0168
- evm.TU.Gh_D05G0056
- evm.TU.Gh_A02G0720
- evm.TU.Gh_A13G2264
- evm.TU.Gh_D08G0321
- evm.TU.Gh_A08G2422
- evm.TU.Gh_D05G2064
- evm.TU.Gh_D05G1795
- evm.TU.Gh_D06G0777
- evm.TU.Gh_A01G0845
- evm.TU.Gh_D09G1816
- evm.TU.Gh_D06G2273
- evm.TU.Gh_A10G0359
- evm.TU.Gh_A05G2623
- evm.TU.Gh_A11G0771
- evm.TU.Gh_D04G0553
- evm.TU.Gh_D02G0523
- evm.TU.Gh_A03G1925
- evm.TU.Gh_D04G1900
- evm.TU.Gh_D07G0977
- evm.TU.Gh_D10G1797
- evm.TU.Gh_A12G1452
- evm.TU.Gh_D07G1400
- evm.TU.Gh_D06G2264
- evm.TU.Gh_A05G1667
- evm.TU.Gh_D01G0553
- evm.TU.Gh_A05G3462
- evm.TU.Gh_D01G1343
- evm.TU.Gh_D02G0925
- evm.TU.Gh_D12G0073
- evm.TU.Gh_A03G2150
- evm.TU.Gh_D12G0066
- evm.TU.Gh_A05G3792
- evm.TU.Gh_A02G0821
- evm.TU.Gh_A12G2185
- evm.TU.Gh_D05G1517
- evm.TU.Gh_D05G1214
- evm.TU.Gh_A12G1716
- evm.TU.Gh_D11G0110
- evm.TU.Gh_D12G2441
- evm.TU.Gh_D13G0415
- evm.TU.Gh_A11G2131
- evm.TU.Gh_A12G1642
- evm.TU.Gh_A04G0894
- evm.TU.Gh_D13G1617
- evm.TU.Gh_A11G3302
- evm.TU.Gh_D09G1324
- evm.TU.Gh_A11G1202
- evm.TU.Gh_D09G1577
- evm.TU.Gh_D12G1669
- evm.TU.Gh_A06G1801
- evm.TU.Gh_A08G2108
- evm.TU.Gh_D11G0134
- evm.TU.Gh_A12G1721
- evm.TU.Gh_D02G0298
- evm.TU.Gh_A05G3500
- evm.TU.Gh_A05G0039
- evm.TU.Gh_D09G2110
- evm.TU.Gh_A09G1760
- evm.TU.Gh_A03G0615
- evm.TU.Gh_D13G2443
- evm.TU.Gh_D05G0654
- evm.TU.Gh_D12G2058
- evm.TU.Gh_D09G0688
- evm.TU.Gh_A05G1403
- evm.TU.Gh_A11G2690
- evm.TU.Gh_D05G1137
- evm.TU.Gh_A13G0244
- evm.TU.Gh_D02G0071
- evm.TU.Gh_D13G0126
- evm.TU.Gh_D13G1635
- evm.TU.Gh_D02G1774
- evm.TU.Gh_A07G2022
- evm.TU.Gh_D08G0121
- evm.TU.Gh_A03G0249
- evm.TU.Gh_A13G2000
- evm.TU.Gh_D11G3352
- evm.TU.Gh_D13G0441
- evm.TU.Gh_A05G1384
- evm.TU.Gh_D10G0694
- evm.TU.Gh_A12G0024
- evm.TU.Gh_A10G1868
- evm.TU.Gh_D10G1798
- evm.TU.Gh_D11G2205
- evm.TU.Gh_A02G0628
- evm.TU.Gh_D09G1495
- evm.TU.Gh_D12G2081
- evm.TU.Gh_A11G1801
- evm.TU.Gh_A03G0343
- evm.TU.Gh_A05G2465
- evm.TU.Gh_A05G1800
- evm.TU.Gh_D10G0119
- evm.TU.Gh_Sca004768G03
- evm.TU.Gh_A13G0496
- evm.TU.Gh_D01G0564
- evm.TU.Gh_A01G1144
- evm.TU.Gh_A06G0495
- evm.TU.Gh_A05G0482
- evm.TU.Gh_A12G2304
- evm.TU.Gh_D01G1923
- evm.TU.Gh_A08G0948
- evm.TU.Gh_D04G1391
- evm.TU.Gh_A08G0081
- evm.TU.Gh_D02G1771
- evm.TU.Gh_A02G0541
- evm.TU.Gh_A07G0994
- evm.TU.Gh_A10G1270
- evm.TU.Gh_A09G0297
- evm.TU.Gh_A09G2018
- evm.TU.Gh_D07G2038
- evm.TU.Gh_D12G1867
- evm.TU.Gh_D13G2142
- evm.TU.Gh_D06G0062
- evm.TU.Gh_A03G1951
- evm.TU.Gh_A08G1793
- evm.TU.Gh_A03G0342
- evm.TU.Gh_D10G0122
- evm.TU.Gh_A13G0914
- evm.TU.Gh_A07G2132
- evm.TU.Gh_D05G2550
- evm.TU.Gh_D07G0021
- evm.TU.Gh_D08G1687
- evm.TU.Gh_A11G1729
- evm.TU.Gh_D08G1727
- evm.TU.Gh_D10G0078
- evm.TU.Gh_D05G1633
- evm.TU.Gh_A07G0469
- evm.TU.Gh_A12G1717
- evm.TU.Gh_A09G1814
- evm.TU.Gh_A06G0169
- evm.TU.Gh_A05G2264
- evm.TU.Gh_A05G1165
- evm.TU.Gh_A05G2767
- evm.TU.Gh_A08G1433
- evm.TU.Gh_A05G1751
- evm.TU.Gh_A13G0095
- evm.TU.Gh_A07G0741
- evm.TU.Gh_D02G0401
- evm.TU.Gh_A02G1757
- evm.TU.Gh_D13G0349
- evm.TU.Gh_D03G1844
- evm.TU.Gh_A11G3020
- evm.TU.Gh_A11G3097
- evm.TU.Gh_A10G1568
- evm.TU.Gh_D06G1416
- evm.TU.Gh_D07G0371
- evm.TU.Gh_A02G0749
- evm.TU.Gh_A09G1501
- evm.TU.Gh_D05G3034
- evm.TU.Gh_A08G0815
- evm.TU.Gh_A10G0693
- evm.TU.Gh_A04G1273
- evm.TU.Gh_D11G0949
- evm.TU.Gh_D04G0455
- evm.TU.Gh_A12G2633
- evm.TU.Gh_A04G0723
- evm.TU.Gh_A01G0864
- evm.TU.Gh_D05G1883
- evm.TU.Gh_A03G0665
- evm.TU.Gh_A11G0814
- evm.TU.Gh_D05G0265
- evm.TU.Gh_D10G1556
- evm.TU.Gh_A02G1712
- evm.TU.Gh_D08G1304
- evm.TU.Gh_D13G0072
- evm.TU.Gh_A07G1259
- evm.TU.Gh_A08G1460
- evm.TU.Gh_A04G1135
- evm.TU.Gh_D03G1131
- evm.TU.Gh_A09G1972
- evm.TU.Gh_A10G1978
- evm.TU.Gh_A05G1350
- evm.TU.Gh_D08G2536
- evm.TU.Gh_A10G1713
- evm.TU.Gh_A10G1550
- evm.TU.Gh_D13G2351
- evm.TU.Gh_A05G0730
- evm.TU.Gh_D07G0970
- evm.TU.Gh_A08G1811
- evm.TU.Gh_A05G3961
- evm.TU.Gh_D09G0981
- evm.TU.Gh_A05G3837
- evm.TU.Gh_A01G1412
- evm.TU.Gh_A05G3788
- evm.TU.Gh_A06G0494
- evm.TU.Gh_D06G0277
- evm.TU.Gh_D11G1361
- evm.TU.Gh_A03G0143
- evm.TU.Gh_D10G2089
- evm.TU.Gh_A05G3380
- evm.TU.Gh_A10G1526
- evm.TU.Gh_D02G2369
- evm.TU.Gh_D03G1335
- evm.TU.Gh_A08G1062
- evm.TU.Gh_D02G1199
- evm.TU.Gh_D02G1074
- evm.TU.Gh_D07G1266
- evm.TU.Gh_A11G2112
- evm.TU.Gh_D05G3455
- evm.TU.Gh_D10G2071
- evm.TU.Gh_D02G1162
- evm.TU.Gh_D07G0478
- evm.TU.Gh_D08G2396
- evm.TU.Gh_D11G0363
- evm.TU.Gh_A11G2089
- evm.TU.Gh_A01G1913
- evm.TU.Gh_A06G1407
- evm.TU.Gh_A13G2043
- evm.TU.Gh_D06G1534
- evm.TU.Gh_D01G1185
- evm.TU.Gh_A11G0437
- evm.TU.Gh_A03G1365
- evm.TU.Gh_A08G0046
- evm.TU.Gh_A13G1493
- evm.TU.Gh_D03G0226
- evm.TU.Gh_D08G1525
- evm.TU.Gh_A06G0102
- evm.TU.Gh_D04G1068
- evm.TU.Gh_A13G0433
- evm.TU.Gh_D07G1682
- evm.TU.Gh_Sca005786G01
- evm.TU.Gh_D12G0664
- evm.TU.Gh_D05G1912
- evm.TU.Gh_D08G0970
- evm.TU.Gh_D06G1104
- evm.TU.Gh_D01G2179
- evm.TU.Gh_D11G1300
- evm.TU.Gh_D13G2369
- evm.TU.Gh_D07G0813
- evm.TU.Gh_A13G0526
- evm.TU.Gh_D01G2260
- evm.TU.Gh_A06G1216
- evm.TU.Gh_D13G2118
- evm.TU.Gh_A08G2404
- evm.TU.Gh_D09G2230
- evm.TU.Gh_D10G1404
- evm.TU.Gh_D08G1204
- evm.TU.Gh_D01G0703
- evm.TU.Gh_D11G0670
- evm.TU.Gh_A04G0251
- evm.TU.Gh_A09G2052
- evm.TU.Gh_D10G0676
- evm.TU.Gh_A08G1514
- evm.TU.Gh_D06G1750
- evm.TU.Gh_D10G0214
- evm.TU.Gh_D13G1129
- evm.TU.Gh_A09G2348
- evm.TU.Gh_D05G2375
- evm.TU.Gh_A05G1210
- evm.TU.Gh_A05G0282
- evm.TU.Gh_D06G1366
- evm.TU.Gh_D03G0491
- evm.TU.Gh_D09G1164
- evm.TU.Gh_A08G2222
- evm.TU.Gh_D05G0188
- evm.TU.Gh_A02G0329
- evm.TU.Gh_D10G0648
- evm.TU.Gh_A09G1642
- evm.TU.Gh_A12G0726
- evm.TU.Gh_D02G1645
- evm.TU.Gh_D10G2284
- evm.TU.Gh_A08G0531
- evm.TU.Gh_D13G0092
- evm.TU.Gh_A08G1769
- evm.TU.Gh_D01G1544
- evm.TU.Gh_A03G2146
- evm.TU.Gh_D06G0550
- evm.TU.Gh_A07G0753
- evm.TU.Gh_D10G1988
- evm.TU.Gh_D09G0049
- evm.TU.Gh_A02G0057
- evm.TU.Gh_A10G0496
- evm.TU.Gh_D09G2008
- evm.TU.Gh_D11G0131
- evm.TU.Gh_D11G1622
- evm.TU.Gh_D04G1558
- evm.TU.Gh_A04G0198
- evm.TU.Gh_Sca005107G01
- evm.TU.Gh_D09G1928
- evm.TU.Gh_D05G2348
- evm.TU.Gh_A01G1909
- evm.TU.Gh_D05G2015
- evm.TU.Gh_A09G0653
- evm.TU.Gh_D06G1836
- evm.TU.Gh_D01G1866
- evm.TU.Gh_D08G2564
- evm.TU.Gh_D11G0130
- evm.TU.Gh_A01G0531
- evm.TU.Gh_A12G2275
- evm.TU.Gh_A09G1485
- evm.TU.Gh_A12G1201
- evm.TU.Gh_A04G1008
- evm.TU.Gh_D05G3222
- evm.TU.Gh_A05G3171
- evm.TU.Gh_A12G2663
- evm.TU.Gh_A08G0327
- evm.TU.Gh_D01G2134
- evm.TU.Gh_A12G2138
- evm.TU.Gh_D07G1145
- evm.TU.Gh_D02G0599
- evm.TU.Gh_D05G2784
- evm.TU.Gh_A13G1814
- evm.TU.Gh_D08G1510
- evm.TU.Gh_D11G3050
- evm.TU.Gh_A06G2063
- evm.TU.Gh_A03G1282
- evm.TU.Gh_A02G0512
- evm.TU.Gh_D07G0103
- evm.TU.Gh_D01G2180
- evm.TU.Gh_A03G1557
- evm.TU.Gh_A09G1930
- evm.TU.Gh_D02G0753
- evm.TU.Gh_D09G2175
- evm.TU.Gh_A02G1670
- evm.TU.Gh_A13G1587
- evm.TU.Gh_A03G1205
- evm.TU.Gh_D08G0625
- evm.TU.Gh_A12G0204
- evm.TU.Gh_D02G0060
- evm.TU.Gh_A09G0211
- evm.TU.Gh_A05G3561
- evm.TU.Gh_D08G1623
- evm.TU.Gh_A01G1877
- evm.TU.Gh_D11G0194
- evm.TU.Gh_D11G1868
- evm.TU.Gh_D13G0481
- evm.TU.Gh_D13G0028
- evm.TU.Gh_D02G0576
- evm.TU.Gh_A10G1002
- evm.TU.Gh_D11G2784
- evm.TU.Gh_D08G0492
- evm.TU.Gh_D08G1982
- evm.TU.Gh_A09G0789
- evm.TU.Gh_D08G0727
- evm.TU.Gh_D09G2488
- evm.TU.Gh_A06G1090
- evm.TU.Gh_A13G0060
- evm.TU.Gh_D05G1645
- evm.TU.Gh_A04G1211
- evm.TU.Gh_A05G2506
- evm.TU.Gh_D05G2462
- evm.TU.Gh_D11G3330
- evm.TU.Gh_D05G0092
- evm.TU.Gh_D06G2340
- evm.TU.Gh_A09G1335
- evm.TU.Gh_A12G1532
- evm.TU.Gh_D12G0040
- evm.TU.Gh_D08G2345
- evm.TU.Gh_A11G0967
- evm.TU.Gh_D04G1279
- evm.TU.Gh_D08G0795
- evm.TU.Gh_D10G2305
- evm.TU.Gh_D12G0435
- evm.TU.Gh_D09G1387
- evm.TU.Gh_D05G1946
- evm.TU.Gh_D04G1461
- evm.TU.Gh_A11G0808
- evm.TU.Gh_D10G2133
- evm.TU.Gh_A03G0493
- evm.TU.Gh_D06G1036
- evm.TU.Gh_D10G2531
- evm.TU.Gh_A13G0269
- evm.TU.Gh_A13G0104
- evm.TU.Gh_A10G1812
- evm.TU.Gh_A03G1089
- evm.TU.Gh_D05G2278
- evm.TU.Gh_A05G2136
- evm.TU.Gh_A01G1626
- evm.TU.Gh_A09G0336
- evm.TU.Gh_D08G2400
- evm.TU.Gh_D03G0370
- evm.TU.Gh_D10G0487
- evm.TU.Gh_A13G1566
- evm.TU.Gh_A09G1108
- evm.TU.Gh_A13G0065
- evm.TU.Gh_D05G2735
- evm.TU.Gh_A13G1623
- evm.TU.Gh_A02G1312
- evm.TU.Gh_A09G2163
- evm.TU.Gh_A06G2008
- evm.TU.Gh_A01G0964
- evm.TU.Gh_A05G1584
- evm.TU.Gh_A12G2121
- evm.TU.Gh_D05G0285
- evm.TU.Gh_A13G1018
- evm.TU.Gh_A11G2533
- evm.TU.Gh_A02G0420
- evm.TU.Gh_D03G0607
- evm.TU.Gh_A02G1421
- evm.TU.Gh_A05G3008
- evm.TU.Gh_A06G0493
- evm.TU.Gh_D09G1114
- evm.TU.Gh_D03G0244
- evm.TU.Gh_D13G2087
- evm.TU.Gh_D02G1667
- evm.TU.Gh_A12G2373
- evm.TU.Gh_D11G1887
- evm.TU.Gh_D02G0778
- evm.TU.Gh_D05G3502
- evm.TU.Gh_A05G0043
- evm.TU.Gh_A08G0682
- evm.TU.Gh_A05G3154
- evm.TU.Gh_D06G0336
- evm.TU.Gh_D01G0218
- evm.TU.Gh_A13G0012
- evm.TU.Gh_A01G0233
- evm.TU.Gh_A07G0900
- evm.TU.Gh_A09G1020
- evm.TU.Gh_D06G0289
- evm.TU.Gh_A03G1332
- evm.TU.Gh_D08G1405
- evm.TU.Gh_D08G2480
- evm.TU.Gh_A11G3160
- evm.TU.Gh_A05G2875
- evm.TU.Gh_A02G0735
- evm.TU.Gh_D04G0044
- evm.TU.Gh_A13G2122
- evm.TU.Gh_D08G0850
- evm.TU.Gh_A07G2179
- evm.TU.Gh_A07G2014
- evm.TU.Gh_A05G3726
- evm.TU.Gh_D03G1042
- evm.TU.Gh_Sca014602G01
- evm.TU.Gh_A01G0170
- evm.TU.Gh_A02G1351
- evm.TU.Gh_D13G1994
- evm.TU.Gh_D05G3611
- evm.TU.Gh_A09G2060
- evm.TU.Gh_A05G0192
- evm.TU.Gh_D09G0045
- evm.TU.Gh_D02G0973
- evm.TU.Gh_D04G1765
- evm.TU.Gh_D04G1165
- evm.TU.Gh_A02G0135
- evm.TU.Gh_D09G1932
- evm.TU.Gh_D07G1368
- evm.TU.Gh_A05G2926
- evm.TU.Gh_D03G1388
- evm.TU.Gh_A02G0710
- evm.TU.Gh_A08G0972
- evm.TU.Gh_D09G2259
- evm.TU.Gh_A04G0608
- evm.TU.Gh_D08G2142
- evm.TU.Gh_A09G0614
- evm.TU.Gh_A08G0398
- evm.TU.Gh_A05G1758
- evm.TU.Gh_A11G1251
- evm.TU.Gh_A10G0045
- evm.TU.Gh_A13G1212
- evm.TU.Gh_D13G2344
- evm.TU.Gh_D12G2054
- evm.TU.Gh_D03G0298
- evm.TU.Gh_D12G2117
- evm.TU.Gh_A12G0052
- evm.TU.Gh_D03G0962
- evm.TU.Gh_A06G0735
- evm.TU.Gh_D08G2496
- evm.TU.Gh_A08G0192
- evm.TU.Gh_D08G0312
- evm.TU.Gh_A08G1945
- evm.TU.Gh_A03G1965
- evm.TU.Gh_D11G2962
- evm.TU.Gh_D11G0946
- evm.TU.Gh_A01G2081
- evm.TU.Gh_A05G3482
- evm.TU.Gh_D06G1363
- evm.TU.Gh_D03G0492
- evm.TU.Gh_A01G1886
- evm.TU.Gh_A11G0120
- evm.TU.Gh_A08G1890
- evm.TU.Gh_A13G1111
- evm.TU.Gh_A08G1067
- evm.TU.Gh_D12G1348
- evm.TU.Gh_D09G0865
- evm.TU.Gh_D05G3842
- evm.TU.Gh_D08G2099
- evm.TU.Gh_A09G0029
- evm.TU.Gh_D11G2439
- evm.TU.Gh_D10G0443
- evm.TU.Gh_Sca005188G01
- evm.TU.Gh_A06G2073
- evm.TU.Gh_D12G1259
- evm.TU.Gh_D02G1227
- evm.TU.Gh_D12G1625
- evm.TU.Gh_D06G0860
- evm.TU.Gh_A10G1831
- evm.TU.Gh_D07G2008
- evm.TU.Gh_D05G3891
- evm.TU.Gh_Sca047319G01
- evm.TU.Gh_A02G0784
- evm.TU.Gh_A13G1973
- evm.TU.Gh_D05G1953
- evm.TU.Gh_D06G1877
- evm.TU.Gh_A10G1076
- evm.TU.Gh_D09G1488
- evm.TU.Gh_A06G0424
- evm.TU.Gh_A13G1414
- evm.TU.Gh_A01G1321
- evm.TU.Gh_D02G2301
- evm.TU.Gh_A10G0192
- evm.TU.Gh_D05G2373
- evm.TU.Gh_D07G2381
- evm.TU.Gh_D09G2427
- evm.TU.Gh_A02G0886
- evm.TU.Gh_A01G1404
- evm.TU.Gh_A11G1183
- evm.TU.Gh_D09G1677
- evm.TU.Gh_D13G0272
- evm.TU.Gh_D08G0722
- evm.TU.Gh_A06G1509
- evm.TU.Gh_A07G1103
- evm.TU.Gh_D02G2222
- evm.TU.Gh_D02G1662
- evm.TU.Gh_D01G0200
- evm.TU.Gh_A13G0202
- evm.TU.Gh_D01G1003
- evm.TU.Gh_D07G2235
- evm.TU.Gh_A05G1136
- evm.TU.Gh_D07G0037
- evm.TU.Gh_A13G0932
- evm.TU.Gh_A08G2170
- evm.TU.Gh_D12G2078
- evm.TU.Gh_A13G2262
- evm.TU.Gh_A13G0608
- evm.TU.Gh_A05G2560
- evm.TU.Gh_A05G0846
- evm.TU.Gh_D07G0549
- evm.TU.Gh_D13G2399
- evm.TU.Gh_A02G1610
- evm.TU.Gh_A12G2648
- evm.TU.Gh_A05G1886
- evm.TU.Gh_A07G1879
- evm.TU.Gh_A08G2186
- evm.TU.Gh_A08G1330
- evm.TU.Gh_A12G0963
- evm.TU.Gh_A04G0889
- evm.TU.Gh_D04G0375
- evm.TU.Gh_D02G2189
- evm.TU.Gh_A11G1797
- evm.TU.Gh_D09G1490
- evm.TU.Gh_D02G1425
- evm.TU.Gh_D13G0869
- evm.TU.Gh_D07G0245
- evm.TU.Gh_A13G0491
- evm.TU.Gh_D11G1401
- evm.TU.Gh_A06G1469
- evm.TU.Gh_D05G1751
- evm.TU.Gh_A04G0195
- evm.TU.Gh_A05G1241
- evm.TU.Gh_A10G2354
- evm.TU.Gh_D05G1542
- evm.TU.Gh_A09G0950
- evm.TU.Gh_A13G1630
- evm.TU.Gh_D07G1294
- evm.TU.Gh_A08G0049
- evm.TU.Gh_A04G0177
- evm.TU.Gh_D11G0356
- evm.TU.Gh_A09G1284
- evm.TU.Gh_D02G0682
- evm.TU.Gh_D03G0371
- evm.TU.Gh_A02G0765
- evm.TU.Gh_D04G1026
- evm.TU.Gh_A10G1695
- evm.TU.Gh_A05G2109
- evm.TU.Gh_D09G2076
- evm.TU.Gh_A11G2888
- evm.TU.Gh_D11G2654
- evm.TU.Gh_A12G2300
- evm.TU.Gh_A03G1707
- evm.TU.Gh_A10G1972
- evm.TU.Gh_D09G1265
- evm.TU.Gh_D05G3600
- evm.TU.Gh_A03G0177
- evm.TU.Gh_D11G1959
- evm.TU.Gh_A07G2059
- evm.TU.Gh_D08G0450
- evm.TU.Gh_A02G0436
- evm.TU.Gh_D02G0255
- evm.TU.Gh_A09G1305
- evm.TU.Gh_A07G0344
- evm.TU.Gh_D06G2098
- evm.TU.Gh_D04G0461
- evm.TU.Gh_D12G2279
- evm.TU.Gh_A01G0076
- evm.TU.Gh_A01G1177
- evm.TU.Gh_A10G0188
- evm.TU.Gh_D02G0310
- evm.TU.Gh_A07G0845
- evm.TU.Gh_A02G0076
- evm.TU.Gh_A10G1998
- evm.TU.Gh_D08G1348
- evm.TU.Gh_D08G1403
- evm.TU.Gh_D08G0733
- evm.TU.Gh_D04G1308
- evm.TU.Gh_D11G3532
- evm.TU.Gh_D05G1505
- evm.TU.Gh_D08G2178
- evm.TU.Gh_D01G1202
- evm.TU.Gh_D05G1216
- evm.TU.Gh_D09G0490
- evm.TU.Gh_A11G1344
- evm.TU.Gh_D07G0406
- evm.TU.Gh_A11G0276
- evm.TU.Gh_D09G1157
- evm.TU.Gh_A08G1357
- evm.TU.Gh_D09G2370
- evm.TU.Gh_D02G2128
- evm.TU.Gh_D02G2254
- evm.TU.Gh_A03G1226
- evm.TU.Gh_A06G1948
- evm.TU.Gh_D12G0440
- evm.TU.Gh_A05G0125
- evm.TU.Gh_A13G0745
- evm.TU.Gh_D11G3072
- evm.TU.Gh_A12G2240
- evm.TU.Gh_D06G1093
- evm.TU.Gh_D07G0107
- evm.TU.Gh_D13G1183
- evm.TU.Gh_A11G1718
- evm.TU.Gh_D01G1447
- evm.TU.Gh_D08G1363
- evm.TU.Gh_A07G0191
- evm.TU.Gh_A02G0241
- evm.TU.Gh_D06G1125
- evm.TU.Gh_D08G1454
- evm.TU.Gh_D03G1133
- evm.TU.Gh_D07G0748
- evm.TU.Gh_A12G0436
- evm.TU.Gh_D05G0589
- evm.TU.Gh_D08G0489
- evm.TU.Gh_D04G1163
- evm.TU.Gh_D05G3521
- evm.TU.Gh_A13G1957
- evm.TU.Gh_D04G1151
- evm.TU.Gh_A13G1923
- evm.TU.Gh_A01G2065
- evm.TU.Gh_D13G0950
- evm.TU.Gh_A08G1775
- evm.TU.Gh_D11G3243
- evm.TU.Gh_D03G0153
- evm.TU.Gh_A05G3560
- evm.TU.Gh_D09G1306
- evm.TU.Gh_D04G1152
- evm.TU.Gh_A06G0656
- evm.TU.Gh_D08G2189
- evm.TU.Gh_D12G1075
- evm.TU.Gh_A04G1047
- evm.TU.Gh_A11G1883
- evm.TU.Gh_D13G2157
- evm.TU.Gh_A05G3771
- evm.TU.Gh_D11G1009
- evm.TU.Gh_A07G1554
- evm.TU.Gh_A06G1653
- evm.TU.Gh_A11G0298
- evm.TU.Gh_D13G0542
- evm.TU.Gh_D11G2090
- evm.TU.Gh_D13G1508
- evm.TU.Gh_D05G0545
- evm.TU.Gh_D11G1835
- evm.TU.Gh_A05G0746
- evm.TU.Gh_A03G2172
- evm.TU.Gh_D11G2414
- evm.TU.Gh_A03G1547
- evm.TU.Gh_D06G1188
- evm.TU.Gh_A02G0374
- evm.TU.Gh_D07G1777
- evm.TU.Gh_A13G0196
- evm.TU.Gh_A11G1427
- evm.TU.Gh_D06G2172
- evm.TU.Gh_D01G0668
- evm.TU.Gh_A12G1342
- evm.TU.Gh_A12G2493
- evm.TU.Gh_D03G0404
- evm.TU.Gh_D11G2853
- evm.TU.Gh_A05G1689
- evm.TU.Gh_D02G0245
- evm.TU.Gh_A13G0235
- evm.TU.Gh_D11G0838
- evm.TU.Gh_A13G1058
- evm.TU.Gh_A12G0062
- evm.TU.Gh_D12G1825
- evm.TU.Gh_D12G2559
- evm.TU.Gh_D03G0004
- evm.TU.Gh_D02G1185
- evm.TU.Gh_D02G0880
- evm.TU.Gh_D08G2654
- evm.TU.Gh_D08G0122
- evm.TU.Gh_A03G0214
- evm.TU.Gh_D01G2204
- evm.TU.Gh_A11G1679
- evm.TU.Gh_A05G1979
- evm.TU.Gh_D11G1830
- evm.TU.Gh_D08G1682
- evm.TU.Gh_A01G0393
- evm.TU.Gh_D04G0349
- evm.TU.Gh_A06G1091
- evm.TU.Gh_A05G1978
- evm.TU.Gh_D01G0505
- evm.TU.Gh_A11G1673
- evm.TU.Gh_D04G0446
- evm.TU.Gh_D09G2277
- evm.TU.Gh_A10G0923
- evm.TU.Gh_A06G1806
- evm.TU.Gh_D04G0930
- evm.TU.Gh_D11G0697
- evm.TU.Gh_D11G2307
- evm.TU.Gh_A05G1770
- evm.TU.Gh_A10G1332
- evm.TU.Gh_A01G0388
- evm.TU.Gh_A01G1806
- evm.TU.Gh_D09G0149
- evm.TU.Gh_A02G0017
- evm.TU.Gh_D05G1062
- evm.TU.Gh_A11G3069
- evm.TU.Gh_A11G2365
- evm.TU.Gh_A01G1858
- evm.TU.Gh_D05G1964
- evm.TU.Gh_A04G0670
- evm.TU.Gh_D02G0799
- evm.TU.Gh_D11G1391
- evm.TU.Gh_A06G0334
- evm.TU.Gh_Sca004838G03
- evm.TU.Gh_D01G1473
- evm.TU.Gh_D05G3099
- evm.TU.Gh_D03G0409
- evm.TU.Gh_A10G1813
- evm.TU.Gh_D02G1221
- evm.TU.Gh_D11G1074
- evm.TU.Gh_D10G0184
- evm.TU.Gh_D05G2787
- evm.TU.Gh_D11G0836
- evm.TU.Gh_D13G0251
- evm.TU.Gh_D13G2179
- evm.TU.Gh_D07G0306
- evm.TU.Gh_A05G2509
- evm.TU.Gh_A10G0592
- evm.TU.Gh_D04G1655
- evm.TU.Gh_A07G0397
- evm.TU.Gh_D11G1152
- evm.TU.Gh_D09G0338
- evm.TU.Gh_A05G1721
- evm.TU.Gh_A08G1578
- evm.TU.Gh_A03G0366
- evm.TU.Gh_A03G0797
- evm.TU.Gh_D01G2099
- evm.TU.Gh_A08G0205
- evm.TU.Gh_D12G1543
- evm.TU.Gh_D02G1361
- evm.TU.Gh_D05G0186
- evm.TU.Gh_A05G3400
- evm.TU.Gh_A11G0395
- evm.TU.Gh_A07G1731
- evm.TU.Gh_D05G2993
- evm.TU.Gh_A01G1220
- evm.TU.Gh_A07G1160
- evm.TU.Gh_A13G1686
- evm.TU.Gh_A11G1443
- evm.TU.Gh_D05G0041
- evm.TU.Gh_A05G3150
- evm.TU.Gh_D02G0384
- evm.TU.Gh_D13G0738
- evm.TU.Gh_D02G0935
- evm.TU.Gh_D10G2539
- evm.TU.Gh_A04G0576
- evm.TU.Gh_D05G1221
- evm.TU.Gh_D05G0628
- evm.TU.Gh_A01G1271
- evm.TU.Gh_A09G0677
- evm.TU.Gh_D05G3106
- evm.TU.Gh_D01G0605
- evm.TU.Gh_A04G0930
- evm.TU.Gh_A13G1171
- evm.TU.Gh_A01G0595
- evm.TU.Gh_A06G0965
- evm.TU.Gh_A06G1064
- evm.TU.Gh_D02G0838
- evm.TU.Gh_D01G1886
- evm.TU.Gh_A08G2340
- evm.TU.Gh_D03G1423
- evm.TU.Gh_D02G0992
- evm.TU.Gh_D05G0918
- evm.TU.Gh_A12G1192
- evm.TU.Gh_A01G1640
- evm.TU.Gh_D05G1995
- evm.TU.Gh_D13G1262
- evm.TU.Gh_D05G2127
- evm.TU.Gh_A01G0165
- evm.TU.Gh_A13G0371
- evm.TU.Gh_A05G3151
- evm.TU.Gh_A07G1291
- evm.TU.Gh_A01G0556
- evm.TU.Gh_A05G1616
- evm.TU.Gh_A03G1231
- evm.TU.Gh_A13G0017
- evm.TU.Gh_Sca006585G01
- evm.TU.Gh_A12G0175
- evm.TU.Gh_D09G0001
- evm.TU.Gh_A11G1244
- evm.TU.Gh_D04G0438
- evm.TU.Gh_A05G1397
- evm.TU.Gh_D07G1982
- evm.TU.Gh_D04G0120
- evm.TU.Gh_A11G2007
- evm.TU.Gh_D03G1560
- evm.TU.Gh_A08G2021
- evm.TU.Gh_D11G2087
- evm.TU.Gh_D07G1405
- evm.TU.Gh_A13G0929
- evm.TU.Gh_A09G0943
- evm.TU.Gh_D10G0745
- evm.TU.Gh_A05G1129
- evm.TU.Gh_A10G0423
- evm.TU.Gh_D10G1748
- evm.TU.Gh_A09G2303
- evm.TU.Gh_A02G1032
- evm.TU.Gh_D11G1876
- evm.TU.Gh_A10G1795
- evm.TU.Gh_A12G2506

Cell type: Epidermis, ovule
